# PTPRJ (protein tyrosine phosphatase receptor type J)

Organism: Homo sapiens
Source: DEPOD

Protein substrates and sites (17):
- LAT (linker for activation of T cells): (in vitro); PMID 11259588
- CBL (Cbl proto-oncogene): Tyr-731 IDSCTyEAMYN (in vivo); PMID 19836242
- MAPK1 (mitogen-activated protein kinase 1): Tyr-185 GFLTEyVATRW (in vitro and in vivo); PMID 19494114
- TJP1 (tight junction protein 1): (in vitro and in vivo); PMID 19332538
- MAPK3 (mitogen-activated protein kinase 3): Tyr-204 GFLTEyVATRW (in vitro and in vivo); PMID 19494114
- EGFR (epidermal growth factor receptor): Tyr-1069, Tyr-1092, Tyr-1197 SFLQRySSDPT, LPVPEyINQSV, AENAEyLRVAP (in vivo); PMID 19836242
- RET (ret proto-oncogene): Tyr-905, Tyr-1062 YEEDSyVKRSQ, IENKLyGMSDP (in vitro and in vivo); PMID 16778204
- OCLN (occludin): (in vitro and in vivo); PMID 19332538
- PDGFRB (platelet derived growth factor receptor beta): Tyr-751, Tyr-1021 DESVDyVPMLD, EGDNDyIIPLP (in vitro and in vivo); PMID 12062403, 10821867
- MET (MET proto-oncogene, receptor tyrosine kinase): Tyr-1349, Tyr-1365 FIGEHyVHVNA, KCVAPyPSLLS (in vitro and in vivo); PMID 12475979
- LYN (LYN proto-oncogene, Src family tyrosine kinase): Tyr-508 ATEGQyQQQP- (in vitro); PMID 20345711
- PLCG1 (phospholipase C gamma 1): (in vitro); PMID 11259588
- PIK3R1 (phosphoinositide-3-kinase regulatory subunit 1): (in vitro and in vivo); PMID 18348712
- FYN (FYN proto-oncogene, Src family tyrosine kinase): Tyr-531 ATEPQyQPGEN (in vitro); PMID 20345711
- SRC (SRC proto-oncogene, non-receptor tyrosine kinase): Tyr-530 STEPQyQPGEN (in vitro and in vivo); PMID 15735685, 20345711
- KDR (kinase insert domain receptor): Tyr-1054, Tyr-1059 LARDIyKDPDY, YKDPDyVRKGD (in vitro and in vivo); PMID 18936167
- CTNND1 (catenin delta 1): (in vitro); PMID 12370829
